# PNN
Organism: Homo sapiens
Identifier: Q9H307
Protein name: Pinin

Regulation collected from pathway and interaction resources:
1. ANAPC1+ANAPC10+ANAPC11+ANAPC13+ANAPC2+ANAPC4+ANAPC5+ANAPC7+CDC16+CDC23+CDC26+CDC27 complex inhibits PNN [SIGNOR; PMID 32203416]
2. ATM (Serine-protein kinase ATM) acts on PNN [SPIKE; PMID 17525332]
3. PDPK1 (3-phosphoinositide-dependent protein kinase 1) acts on PNN [PhosphoPoint, SPIKE; PMID 17145710]
4. CUX1 (Homeobox protein cut-like 1) represses transcription of PNN [Pavlidis2021; PMID 19635798]
5. CUX1 (Protein CASP) represses transcription of PNN [Pavlidis2021; PMID 19635798]
6. STAT6 (Signal transducer and activator of transcription 6) regulates transcription of PNN [PAZAR; PMID 21828071]
7. hsa-miR-15a-5p targets the mRNA of PNN [miRecords; PMID 18362358]
8. hsa-miR-16 targets the mRNA of PNN [miRecords; PMID 18362358]
9. Binding partners, no direction known: CTBP1 [HPRD, InnateDB; PMID 15542832]; KRT18 [HPRD, Lit-BM-17; PMID 10809736]; KRT19 [HPRD, Lit-BM-17; PMID 10809736]; KRT8 [HPRD, Lit-BM-17; PMID 10809736]; NFKBIL1 [HINT, InnateDB, SPIKE; PMID 17353931, 33961781, 17145710]; PNISR [HPRD, Lit-BM-17; PMID 14578391]; PPIG [HINT, HPRD, Lit-BM-17; PMID 15358154, 33961781]; PRP4K [HINT, Lit-BM-17; PMID 12077342, 33961781, 35271311, 23602568]; RNPS1 [BioGRID, DIP, HINT, HPRD, IntAct, Lit-BM-17, SPIKE; PMID 14517304, 22388736, 14729963, 17353931, 33961781, 16713569]; SAP18 [HINT, IntAct; PMID 22388736, 33961781]; SNW1 [HINT, IntAct; PMID 18794151, 20467437, 30021884]; SREK1 [HINT, Lit-BM-17; PMID 14559993, 33961781, 26186194]; SRRM2 [HPRD, Lit-BM-17; PMID 14578391, 16159877]; SRSF4 [HINT, HPRD, Lit-BM-17; PMID 14578391, 33961781]; YWHAG [DOMINO, HINT, HPRD, IntAct, SPIKE; PMID 15324660, 17353931, 17145710]; ZCCHC17 [BioGRID, HINT, HPRD; PMID 12893261, 33961781]

Intercellular roles and location: intracellular